Candidate Homo sapiens genes, from OCR of the figure and alias matching: APC, ZAP70, CTLA4, CD28, TIGIT, CD4, LAG3, BTLA

Caption: Mechanism of immune checkpoint-mediated T-cell inactivation. ①: PD-1/PD-L1 inhibits the PI3K/AKT pathway or ZAP70 phosphorylation by recruiting SHP2 phosphatase; ②: CTLA-4 competitively binds to the B7 ligand of CD28 and directly inhibits Akt by activating the phosphatase PP2A, and induces proapoptotic protein BIM; ③: TIM-3/Gal-9 releases Bat3, the molecule that binds to the intracellular tail of Tim-3, which allows Tim3 to bind to Lck or PLC-γ, leading to NF-κB and NFAT inhibition; ④: BTLA/HVEM recruits SHP-1, leading to the inhibition of LCK-dependent T-cell activation; ⑤: TIGIT/CD155 directly inhibits T-cell activation and proliferation by countering the costimulatory function of CD226, and also inhibits PI3K and MAPK signaling pathway by recruiting SHIP-1; ⑥: Lag-3 downregulates T-cell activation through a still unclear mechanism. Abbreviations: ITAMs, immunoreceptor tyrosine-based activation motif l; LCK, lymphocyte-specific protein tyrosine kinase; ZAP70, zeta chain of T-cell receptor associated protein kinase 70; PLC-γ, Phospholipase C-γ; PI3K, phosphatidylinositol 3-kinase; PIP3, phosphatidylinositol (3,4,5)-trisphosphate; PIP2, phosphatidyl inositol(4,5) bisphosphate; IP3, inositol-1,4,5-trisphosphate; DAG, diacylglycerol; PKC, protein kinase C; CaN, Calcineurin; IKK, inhibitor of nuclear factor kappa-B kinase; Akt, protein kinase B (Also known as PKB or Rac); PP2A, Protein phosphatase 2 A; Ras/MEK/MAPK, Ras GTPase-protein/MAP kinase kinase/MAP kinase pathway; mTORC1, mammalian target of rapamycin complex 1; NFAT, nuclear factor of activated T-cells; pNFAT, phospho NFAT; AP-1, activator protein 1; NF-κB, nuclear factor-κB.
Paper: Immune Checkpoints in Viral Infections. Huiming Cai, et al. Viruses. 2020 Sep;12(9):1051. PMC7551039, F1
Pathway figure: Immune checkpoint-mediated T-cell inactivation
